Noble_1962 (CellML model, repository SciML/CellMLToolkit.jl)

Publication: PMID 14480151

This is the CellML description of Noble's 1962 mathematical model of Purkinje fibre action and pace-maker potentials. The equations formulated by Hodgkin and Huxley (1952) to describe the electrical activity of squid nerve have been modified to describe the action and pace-maker potentials of the Purkinje fibres of the heart.

Component environment
  values: t = 0 ms
Component membrane
  values: V = -85 mV, Cm = 12 microF
  d(V)/dt = (-(i_Na + i_K + i_L)) / Cm